Ortholog: rhomboid-related protein 1/2/3
KEGG ortholog K02857
Symbol: RHBDL1_2_3
EC: 3.4.21.105

Functional classification
KEGG Orthology (KO) > Brite Hierarchies > Protein families: metabolism > Peptidases and inhibitors
Enzymes > 3. Hydrolases > 3.4  Acting on peptide bonds (peptidases) > 3.4.21  Serine endopeptidases > 3.4.21.105  rhomboid protease
Peptidases and inhibitors > Serine peptidases > Family S54: Rhomboid family

Genes in model organisms
Homo sapiens (human): RHBDL3, RHBDL2, RHBDL1
Mus musculus (house mouse): Rhbdl1, Rhbdl2, Rhbdl3
Drosophila melanogaster (fruit fly): ru, rho-4, stet
Caenorhabditis elegans (nematode): rom-2, rom-1
Rattus norvegicus (rat): Rhbdl1, Rhbdl3, Rhbdl2
Danio rerio (zebrafish): rhbdl1, rhbdl3, rhbdl2

References
Pascall JC and Brown KD. Characterization of a mammalian cDNA encoding a protein with high sequence similarity to the Drosophila regulatory protein Rhomboid. FEBS Lett 429:337-40 (1998) PMID:9662444
Pascall JC and Brown KD. Intramembrane cleavage of ephrinB3 by the human rhomboid family protease, RHBDL2. Biochem Biophys Res Commun 317:244-52 (2004) PMID:15047175
